MNXR192681: archaetidylserine decarboxylase

Reaction: 2,3-O-phytanyl-sn-glycero-1-phosphoserine (MNXM1106786) = CO2 (MNXM13) + 2,3-bis-O-phytanyl-sn-glycero-1-phosphoethanolamine (MNXM6673)
Not balanced or not checked.
Compounds:
- 2,3-O-phytanyl-sn-glycero-1-phosphoserine (MNXM1106786; seedM:cpd15861)
- CO2 (MNXM13; chebi:16526), CO2, charge 0, SMILES O=C=O
- 2,3-bis-O-phytanyl-sn-glycero-1-phosphoethanolamine (MNXM6673; metacycM:CPD-15258), C45H94NO6P, charge 0, SMILES CC(C)CCC[C@@H](C)CCC[C@@H](C)CCC[C@@H](C)CCOC[C@@H](COP(=O)([O-])OCC[NH3+])OCC[C@H](C)CCC[C@H](C)CCC[C@H](C)CCCC(C)C

The same reaction in each source database:
- ModelSEED rxn10440 (archaetidylserine decarboxylase; ASD): H+ + 2,3-O-phytanyl-sn-glycero-1-phosphoserine = CO2 + 2,3-O-phytanyl-sn-glycero-1-phosphoethanolamine
